Relations of Homo sapiens UICLM in Comparative Toxicogenomics Database, through Pathway Commons

UICLM is affected by birabresib [PMID 35486664].